Organism: Mus musculus
Source: MouseCyc (gene list; steps from MetaCyc)

Reaction steps:
1. coenzyme A + a [pyruvate dehydrogenase E2 protein] N6-S-acetyldihydrolipoyl-L-lysine => acetyl-CoA + a [pyruvate dehydrogenase E2 protein] N6-dihydrolipoyl-L-lysine (EC 2.3.1.12)
   follows step 3
2. a [pyruvate dehydrogenase E2 protein] N6-dihydrolipoyl-L-lysine + NAD+ => a [pyruvate dehydrogenase E2 protein] N6-lipoyl-L-lysine + NADH + H+ (EC 1.8.1.4)
3. pyruvate + a [pyruvate dehydrogenase E2 protein] N6-lipoyl-L-lysine + H+ => a [pyruvate dehydrogenase E2 protein] N6-S-acetyldihydrolipoyl-L-lysine + CO2 (EC 1.2.4.1)

Genes (5): Pdha2, Pdhb, Pdha1, Dlat, Dld

The pathway described above is: acetyl-CoA biosynthesis (from pyruvate)

Identifier: PYRUVDEHYD-PWY
Synonyms: pyruvate dehydrogenase complex; acetyl-CoA biosynthesis I (pyruvate dehydrogenase complex); pyruvic acid decarboxylation to acetyl CoA; pyruvate dehydrogenase system
Pathway class: Acetyl-CoA Biosynthesis; Carboxylic Acid Degradation
Part of: superpathway of cytosolic glycolysis (plants), pyruvate dehydrogenase and TCA cycle
Linked pathways: pyruvate -> Glycolysis; acetyl-CoA -> TCA cycle
Expected taxonomic range: Archaea; Eukaryota; Bacteria
Key reactions: pyruvate dehydrogenase
References: PMID 9655933, 12795594, 8948633, 3141576, 12411477, 9439886, 12631264, 11752427

Summary (from the reference record of this pathway):
General Background

2-oxo acid dehydrogenase complexes convert 2-oxo acids to the corresponding acyl-CoA derivatives and produce NADH and CO2 in an irreversible reaction. Five members of this family are known at present, including the pyruvate dehydrogenase complex (PDHC - this pathway), the 2-oxoglutarate dehydrogenase complex (OGDHC), the branched-chain α-keto acid dehydrogenase complex (BCDHC), the glycine cleavage complex (GDHC), and the acetoin dehydrogenase complex (ADHC). They all function at strategic points in (usually aerobic) catabolic pathways and are subject to stringent control [PMID 9655933].

With the exception of GDHC, the 2-oxo acid dehydrogenase complexes share a common structure. They consist of three main components, namely a 2-oxo acid dehydrogenase (E1), a dihydrolipoamide acyltransferase (E2), and dihydrolipoamide dehydrogenase (E3). In Gram-positive bacteria and mitochondria, the E1 component is a heterodimer composed of two subunits, while in Gram-negative bacteria it is made of a single type of subunit.

In all cases described so far, many copies of each subunit assemble to form the full complex. For example, the Escherichia coli K-12 pyruvate dehydrogenase comprises 24, 24, and 12 units of the E1, E2, and E3 components, respectively. The core of the complex is made of either 24 (Gram-negative bacteria) or 60 (mitochondria) E2 units, which contain the lipoyl active site in the form of lipoyllysine, as well as binding sites for the other two subunits. E1, which contains a thiamin diphosphate cofactor, catalyzes the binding of the 2-oxo acid to the lipoyl group of E2, which then transfers an acyl group (the nature of the acyl group depends on the particular enzyme) to coenzyme A, forming an acyl-CoA. During this transfer, the lipoyl group is reduced to dihydrolipoyl. E3 then transfers the protons to NAD, forming NADH and restoring the dihydrolipoyllysine group back to lipoyllysine.

Cryoelectron microscopy of PDHC from Geobacillus stearothermophilus [PMID 12411477] and ox kidney [PMID 11752427] has revealed that the E2 inner core is surrounded by an outer shell of E1 and E3 components, with the lipoyl domains confined to the annular space between them where they must make successive journeys between the three types of active sites (E1-E3), which are physically far apart [PMID 12795594].

About This Pathway

In the pathway illustrated here, pyruvate is converted to acetyl-CoA and CO2, a key reaction of central metabolism, which links the substrate-level phosphorylation pathway glycolysis (which ends with the generation of pyruvate) to the TCA cycle I (prokaryotic), which accepts the input of acetyl-CoA.

The pyruvate dehydrogenase, which in Escherichia coli consists of 24 E1 subunits, 24 E2 subunits, and 12 E3 subunits, catalyzes three reactions that constitute a cycle. The three reactions can be summarized by the reaction

pyruvate + coenzyme A + NAD+ ↔ acetyl-CoA + CO2 + NADH.

During aerobic growth of Escherichia coli the cycle is an essential source of acetyl-CoA to feed the TCA cycle I (prokaryotic) and thereby to satisfy the cellular requirements for the precursor metabolites it forms. Mutant strains defective in the complex require an exogenous source of acetate during aerobic growth, but not under anaerobic conditions,since during anaerobic growth pyruvate formate lyase generates acetyl-CoA from pyruvate. Mutant strains lacking pyruvate formate lyase have the reverse phenotype [ECOSAL].

In some strains of Mycoplasma pneumoniae the multienzyme complex reaction is part of an alternate path from phosphoenolpyruvate to oxaloacetate [PMID 8948633, 9439886, 3141576].

Plants have two forms of pyruvate dehydrogenase complex, one in the plastid and the other in the mitochondrion. The two complexes have distinct physiological roles. The plastid pyruvate dehydrogenase complex provides the main acetyl-CoA source for de novo fatty acid biosynthesis (fatty acid biosynthesis initiation I). The mitochondrial complex provides acetyl-CoA for the TCA cycle I (prokaryotic) cycle and NADH for oxidative phosphorylation. Both complexes are feedback inhibited by acetyl-CoA and NADH. However the two complexes differ in other aspects of enzyme characteristics. The mitochondrial complex but not the plastid one is regulated by phosphorylation. The plastid complex requires higher Mg2+ concentration and more alkaline pH for maximal enzyme activity [PMID 12631264].
